MEF1 (SGD:S000004059)
Organism: Saccharomyces cerevisiae S288C
Type: Gene Ontology causal activity model

Annotated activities:
- MEF1 acts in mitochondrial translational elongation [sequence alignment: PMID 1935960]
- MEF1 acts in mitochondrial translation [mutant phenotype: PMID 1935960]
- MEF1 has translation elongation factor activity [sequence alignment: PMID 1935960]
Other statements:
- MEF1 (located in cytosol) [high throughput direct assay: PMID 26928762]
- MEF1 (located in mitochondrion) [high throughput direct assay: PMID 16823961]